fumigatonoid C (cpd39359) in ModelSEED biochemistry

formula C25H36O8, charge 0; SMILES C[C@H]1CC[C@H]2C(C)(C)OC(=O)CC[C@@]23CO[C@]24O[C@]5(C)OC(=O)[C@@H]([C@@H]5O)[C@H](C)[C@@]2(C)C[C@]13O4; InChIKey WIDQCQPZDGKHGX-DHFAPYKTSA-N

ChEBI 167689

Formed in:
- fumigatonoid B <=> fumigatonoid C (rxn56239)
Consumed in:
- O2 + 2-Oxoglutarate + fumigatonoid C => H2O + CO2 + Succinate + novofumigatonin (rxn56240)